PPIA
Organism: Homo sapiens
Protein name: Peptidyl-prolyl cis-trans isomerase A

Receptors in cell-cell communication lists:
1. BSG (Basigin): listed by CellChatDB v2, CellPhoneDB v5, ConnectomeDB2025; CypA signalling; secreted signaling; ligand-receptor; PMID 36012604, 22631225